SLC15A4 (Homo sapiens): relations recorded in Comparative Toxicogenomics Database

SLC15A4 is affected by (-)-demecolcine [PMID 23649840]; 2-methylcholine [PMID 21179406]; FR900359 [PMID 37730182]; Resveratrol [PMID 23557933]; Vincristine [PMID 23649840]; aristolochic acid A [PMID 33212167]; benzo[a]pyrene [PMID 27901495]; bisphenol A [PMID 31601247]; cadmium atom [PMID 24376830]; copper(II) sulfate [PMID 19549813]; cyclosporin A [PMID 20106945, 24907557, 25562108]; dimethylarsinic acid [PMID 17720352]; fonofos [PMID 22847954]; menadione [PMID 20044591]; paracetamol [PMID 22230336, 29067470, 33387578]; parathion [PMID 22847954]; perfluorononanoic acid [PMID 32588087]; sodium arsenite [PMID 19590694, 20816728]; terbufos [PMID 22847954]; valproic acid [PMID 23179753, 28001369].